# Slc1a7+Gls2
Organism: Mus musculus

Receptors in cell-cell communication lists:
- Gria1 (Glutamate receptor 1): listed by CellChatDB v2; Glutamate signalling; non-protein signaling; PMID 24155668, 14612154
- Gria2 (Glutamate receptor 2): listed by CellChatDB v2; Glutamate signalling; non-protein signaling; PMID 24155668, 14612154
- Gria3 (Glutamate receptor 3): listed by CellChatDB v2; Glutamate signalling; non-protein signaling; PMID 24155668, 14612154
- Gria4 (Glutamate receptor 4): listed by CellChatDB v2; Glutamate signalling; non-protein signaling; PMID 24155668, 14612154
- Grik1 (Glutamate receptor ionotropic, kainate 1): listed by CellChatDB v2; Glutamate signalling; non-protein signaling; PMID 24155668, 14612154
- Grik1+Grik4: listed by CellChatDB v2; Glutamate signalling; non-protein signaling; PMID 24155668, 31776169, 32594024
- Grik1+Grik5: listed by CellChatDB v2; Glutamate signalling; non-protein signaling; PMID 24155668, 31776169, 32594024
- Grik2 (Glutamate receptor ionotropic, kainate 2): listed by CellChatDB v2; Glutamate signalling; non-protein signaling; PMID 24155668, 14612154
- Grik2+Grik4: listed by CellChatDB v2; Glutamate signalling; non-protein signaling; PMID 24155668, 31776169, 32594024
- Grik2+Grik5: listed by CellChatDB v2; Glutamate signalling; non-protein signaling; PMID 24155668, 31776169, 32594024
- Grik3 (Glutamate receptor ionotropic, kainate 3): listed by CellChatDB v2; Glutamate signalling; non-protein signaling; PMID 24155668, 14612154
- Grik3+Grik4: listed by CellChatDB v2; Glutamate signalling; non-protein signaling; PMID 24155668, 31776169, 32594024
- Grik3+Grik5: listed by CellChatDB v2; Glutamate signalling; non-protein signaling; PMID 24155668, 31776169, 32594024
- Grin1+Grin2a: listed by CellChatDB v2; Glutamate signalling; non-protein signaling; PMID 24155668, 31776169, 32594024
- Grin1+Grin2b: listed by CellChatDB v2; Glutamate signalling; non-protein signaling; PMID 24155668, 31776169, 32594024
- Grin1+Grin2c: listed by CellChatDB v2; Glutamate signalling; non-protein signaling; PMID 24155668, 31776169, 32594024
- Grin1+Grin2d: listed by CellChatDB v2; Glutamate signalling; non-protein signaling; PMID 24155668, 31776169, 32594024
- Grm1 (Metabotropic glutamate receptor 1): listed by CellChatDB v2; Glutamate signalling; non-protein signaling; PMID 24155668, 14612154
- Grm2 (Metabotropic glutamate receptor 2): listed by CellChatDB v2; Glutamate signalling; non-protein signaling; PMID 24155668, 14612154
- Grm3 (Metabotropic glutamate receptor 3): listed by CellChatDB v2; Glutamate signalling; non-protein signaling; PMID 24155668, 14612154
- Grm4 (Metabotropic glutamate receptor 4): listed by CellChatDB v2; Glutamate signalling; non-protein signaling; PMID 24155668, 14612154
- Grm5 (Metabotropic glutamate receptor 5): listed by CellChatDB v2; Glutamate signalling; non-protein signaling; PMID 24155668, 14612154
- Grm6 (Metabotropic glutamate receptor 6): listed by CellChatDB v2; Glutamate signalling; non-protein signaling; PMID 24155668, 14612154
- Grm7 (Metabotropic glutamate receptor 7): listed by CellChatDB v2; Glutamate signalling; non-protein signaling; PMID 24155668, 14612154
- Grm8 (Metabotropic glutamate receptor 8): listed by CellChatDB v2; Glutamate signalling; non-protein signaling; PMID 24155668, 14612154